PTGDR: pathway-derived functional interactions
Reactome functional interaction network. Organism: Homo sapiens.

PTGDR acts on [activation] PRKACA.
PTGDR is acted on by [catalysis, same complex, shared input] GNAS, GNB1, GNG2.
PTGDR is acted on by [catalysis, shared input] ADORA2B.